MNXR181058: alcohol dehydrogenase [NAD(P)+]

Reaction: (2E,6E)-farnesal (MNXM1368735) + H(+) (MNXM1) + NADPH (MNXM738702) = NADP(+) (MNXM5) + (3S,6E)-nerolidol (MNXM735062)
Mass and charge balanced.
Compounds:
- (2E,6E)-farnesal (MNXM1368735; chebi:15894), C15H24O, charge 0, SMILES CC(C)=CCC/C(C)=C/CC/C(C)=C/C=O
- H(+) (MNXM1; mnx:PROTON), H, charge 1, SMILES [H+]
- NADPH (MNXM738702; chebi:57783), C21H26N7O17P3, charge -4, SMILES NC(=O)C1=CN([C@@H]2O[C@H](COP(=O)([O-])OP(=O)([O-])OC[C@H]3O[C@@H](N4C=NC5=C4N=CN=C5N)[C@H](OP(=O)([O-])[O-])[C@@H]3O)[C@@H](O)[C@H]2O)C=CC1
- NADP(+) (MNXM5; chebi:58349), C21H25N7O17P3, charge -3, SMILES NC(=O)C1=CC=C[N+]([C@@H]2O[C@H](COP(=O)([O-])OP(=O)([O-])OC[C@H]3O[C@@H](N4C=NC5=C4N=CN=C5N)[C@H](OP(=O)([O-])[O-])[C@@H]3O)[C@@H](O)[C@H]2O)=C1
- (3S,6E)-nerolidol (MNXM735062; chebi:59958), C15H26O, charge 0, SMILES C=C[C@@](C)(O)CC/C=C(\C)CCC=C(C)C
EC numbers: 1.1.1.71 (alcohol dehydrogenase [NAD(P)(+)])

The same reaction in each source database:
- ModelSEED rxn35722 (alcohol dehydrogenase [NAD(P)+]; ALCOHOL-DEHYDROGENASE-NADP+-RXN.c.metaexp.2-TRANS6-TRANS-FARNESAL_CPD-12568_NADP_NADPH; alcohol dehydrogenase [NAD(P)]; alcohol:NAD(P)+ oxidoreductase; aldehyde reductase (NADPH/NADH); retinal reductase): NADP + Nerolidol = NADPH + H+ + 2-trans,6-trans-Farnesal
